Type: protein
Organism: Homo sapiens

Curated causal relations that act on it:
1. NDN (Necdin) up-regulates [this protein] (indirect).
  Evidence (PMID 24392140; Homo sapiens): In HEK293A cells transfected with luciferase reporter constructs, necdin relieves Bmi1-dependent repression of p16 promoter activity,
2. UV stress (stimulus) up-regulates [this protein] (indirect).
  Evidence (PMID 11830546; Homo sapiens): The expression of the melanoma susceptibility gene product p16 is increased after UVR both in epidermally derived cell lines and in human skin. The increased expression of p16 after exposure to suberythemal doses of UVR is potentiated by α-MSH, a ligand for MC1R, and this effect is mimicked by cAMP, the intracellular mediator of α-MSH signaling via the MC1 receptor.
3. ASXL1 (Polycomb group protein ASXL1) increases the expression of [this protein] by transcriptional regulation.
  Evidence (PMID 29967380; Mus musculus): Modeling ASXL1 mutation revealed impaired hematopoiesis caused by derepression of p16Ink4a through aberrant PRC1-mediated histone modification. These results indicated that loss of protein interaction between Asxl1 mutant and Bmi1 affected the activity of PRC1, and subsequent derepression of p16Ink4a by aberrant histone ubiquitination could induce cellular senescence, resulting in low-risk MDS-like phenotypes in Asxl1G643fs/+ mice.
4. MEIS2 (Homeobox protein Meis2) increases the expression of [this protein] by transcriptional regulation.
  Evidence (PMID 21746878; Homo sapiens, MCF-7 cell): We show that the Pbx1 and Meis2 homeodomain proteins interact with Klf4 and can be recruited to DNA elements comprising a Klf4 site or G C box, with adjacent Meis and Pbx sites. Meis2d and Pbx1a activate expression of p15(Ink4a) and E-cadherin, dependent on the Meis2d transcriptional activation domain. We suggest a model in which genes with Klf4 sites can be cooperatively activated by Meis2/Pbx1 and Klf4, dependent primarily on recruitment by Klf4.
5. PBX1 (Pre-B-cell leukemia transcription factor 1) increases the expression of [this protein] by transcriptional regulation.
  Evidence (PMID 21746878; Homo sapiens, MCF-7 cell): We show that the Pbx1 and Meis2 homeodomain proteins interact with Klf4 and can be recruited to DNA elements comprising a Klf4 site or G C box, with adjacent Meis and Pbx sites. Meis2d and Pbx1a activate expression of p15(Ink4a) and E-cadherin, dependent on the Meis2d transcriptional activation domain. We suggest a model in which genes with Klf4 sites can be cooperatively activated by Meis2/Pbx1 and Klf4, dependent primarily on recruitment by Klf4.
6. POMC (Pro-opiomelanocortin) increases the expression of [this protein] by transcriptional regulation (indirect).
  Evidence (PMID 11830546; Homo sapiens): The expression of the melanoma susceptibility gene product p16 is increased after UVR both in epidermally derived cell lines and in human skin. the increased expression of p16 after exposure to suberythemal doses of UVR is potentiated by α-MSH, a ligand for MC1R, and this effect is mimicked by cAMP, the intracellular mediator of α-MSH signaling via the MC1 receptor.
7. SWI/SNF complex (complex: ARID1A, ACTL6A, SMARCA4, SMARCB1, ARID2, ARID1B, SMARCC2, SMARCC1, SMARCE1, SMARCD1) increases the expression of [this protein] by transcriptional regulation (indirect).
  Evidence (PMID 18332116; Homo sapiens): HSNF5 reexpression in MRT cells caused SWI/SNF recruitment and activation of p15INK4b and p16INK4a, but not of p14ARF.Reexpression of hSNF5 in MRT cells overcomes epigenetic silencing and mediates transcriptional activation of p15INK4b and p16INK4a
8. TBX5 (T-box transcription factor TBX5) increases the expression of [this protein] by transcriptional regulation (indirect).
  Evidence (PMID 20802524; Homo sapiens): TBX5 suppressed tumor cell proliferation and metastasis through the upregulation of [this protein], metastasis suppressor 1 and downregulation of synuclein gamma and metastasis-associated protein 1 family member 2.
9. IKBKB (Inhibitor of nuclear factor kappa-B kinase subunit beta) down-regulates [this protein] by phosphorylation at Ser8 (MEPAAGSsMEPSADW).
  Evidence (PMID 20152798; Homo sapiens): Ikkbeta specifically binds to p16 and phosphorylates ser8 of p16 phosphorylation at ser8 of p16 brings about a significant loss of its cyclin-dependent kinase (cdk) 4-inhibitory activity
10. BMI1 (Polycomb complex protein BMI-1) represses the expression of [this protein] by transcriptional regulation.
  Evidence (PMID 24392140; Homo sapiens): In HEK293A cells transfected with luciferase reporter constructs, necdin relieves Bmi1-dependent repression of p16 promoter activity,
  Evidence (PMID 20551323; Homo sapiens): One important pathway in which bmi-1 acts to promote the overall growth of mice and cellular proliferation includes [this protein];bmi-1 represses the expression of [this protein], which encodes two cyclin-dependent kinase inhibitors, p16ink4a (p16) and p19arf
11. CTBP1 (C-terminal-binding protein 1) represses the expression of [this protein] by transcriptional regulation (indirect).
  Evidence (PMID 23303449; Homo sapiens): Our findings suggest an important role of CtBP1 in the transcriptional control of p16INK4a and Brca1[.]. Additionally, the inhibitor of cyclin-dependent protein kinases (CDKs), p16INK4a, whose loss has been related to the pathogenesis of melanoma, was repressed by CtBP1 as well.
12. DNMT3A (DNA (cytosine-5)-methyltransferase 3A) represses the expression of [this protein] by transcriptional regulation (indirect).
  Evidence (PMID 26350239; Homo sapiens): Quantitative real-time PCR (qPCR) was used to investigate the effect of DNMT3A on p18INK4C expression, along with the other INK4 members, including p15INK4B, p16INK4A and p19INK4D. The results showed that the depletion of DNMT3A increased the transcriptional levels of the four members of the INK4 family
13. MYC (Myc proto-oncogene protein) represses the expression of [this protein] by transcriptional regulation.
  Evidence (PMID 12835716; Homo sapiens): C-myc also directly represses transcription of cdk kinase inhibitors including p27kip1, p21cip1, p15ink4b and p16ink4a
  Evidence (PMID 20551174; Homo sapiens, lymphoma cell): In tissue culture, ectopic expression of Myc suppresses the cell cycle arrest that occurs in response to several anti-mitogenic signals such as transforming growth factor β (TGFβ), since Myc represses expression of the cyclin-dependent kinase inhibitors (CKIs) p15ink4b, p21cip1, and p57kip2 via interaction with Miz1
14. Polycomb repressive complex 2 (complex: EED, RBBP4, SUZ12, EZH2, AEBP2) represses the expression of [this protein] by transcriptional regulation.
  Evidence (PMID 22469984; Homo sapiens): The requirement for PRC2 in leukemia is partly because of its role in direct transcriptional repression of genes that limit the self-renewal potential of hematopoietic cells, including [this protein]

Regulated entity: CDKN2A
Identifier: P42771
Protein name: Cyclin-dependent kinase inhibitor 2A